Caption: Schematic representation of the midbrain dopaminergic pathways. The figure illustrates in a schematic representation the two dopaminergic pathways originating from the midbrain (delimited by a red rectangle). The ventral tegmental area (VTA) and the substantia nigra (SN) in the adult ventral midbrain are visualized by anti-tyrosine hydroxylase antibodies. On the left: the nigrostriatal pathway connects the SN pars compacta in the midbrain with the dorsal striatum (i.e., caudate nucleus and putamen) in the forebrain. The main function of the nigrostriatal pathway is to control voluntary movement through basal ganglia motor loops. Degeneration of SN dopaminergic neurons leads to diminished concentrations of dopamine in the caudate-putamen. Degeneration of this pathway causes Parkinson’s disease (see text). On the right: the meso-cortico-limbic system pathway connects the VTA in the midbrain to the ventral striatum (i.e., nucleus accumbens) and to the prefrontal cortex. It regulates motivation, emotions, reward and cognitive functions. Dysfunction of this pathway is associated to schizophrenia, drug addiction, attention deficit hyperactive disorder (ADHD), depression and chronic pain (see text).
Paper: Molecular Regulation in Dopaminergic Neuron Development. Cues to Unveil Molecular Pathogenesis and Pharmacological Targets of Neurodegeneration. Floriana Volpicelli, et al. Int J Mol Sci. 2020 Jun;21(11):3995. PMC7312927, F1
Pathway figure: Midbrain dopaminergic pathways
